LRF
Homo sapiens, TRRUST v2

Content: regulatory links found by sentence-based text mining and checked by hand

Targets, direction not stated (1):
- COMP (cartilage oligomeric matrix protein): PMID 15337766
